c17:1) in Acinetobacter baumannii ATCC 19606 = CIP 70.34 = JCM 6841
Subsystem of Curated model of A. baumannii ATCC 19606 (BioModels MODEL2406250008), a genome-scale metabolic model of Acinetobacter baumannii ATCC 19606 = CIP 70.34 = JCM 6841. It holds 2 reactions and 32 genes.

1. synthesis of heptadecenoyl-[acyl-carrier protein], EC 1.1.1.100, 1.3.1.9, 2.3.1.41, 2.3.1.180, 4.2.1.-
   Propanoyl-[acyl-carrier protein] + 7 Malonyl-[acyl-carrier protein] + 13 NADPH → 13 NADP+ + Heptadecenoyl-[acyl-carrier protein] + 7 CO2 + 7 Acyl-carrier protein  (cytoplasm)
   Genes: PROKKA_03462 and PROKKA_00604 and (PROKKA_03267 or PROKKA_02588 or PROKKA_02772 or PROKKA_00377) and PROKKA_00091 and PROKKA_02657

2. oxidation of heptadecenoic acid, EC 6.2.1.3, 1.3.99.-, 1.3.99.3, 1.3.99.13, 4.2.1.17, 1.1.1.35, 2.3.1.16, 2.3.1.9, 1.3.99.7
   Heptadecenoic acid + 8 CoA + 7 FAD + 7 NAD+ + ATP → 7 Acetyl-CoA + Propanoyl-CoA + 7 FADH2 + 7 NADH + AMP + Diphosphate  (cytoplasm)
   Genes: PROKKA_00477 and (PROKKA_03590 or PROKKA_02492 or PROKKA_00821) and PROKKA_02218 and (PROKKA_03336 or PROKKA_00914) and (PROKKA_02348 or PROKKA_01590 or PROKKA_03335) and (PROKKA_00996 or PROKKA_00568 or PROKKA_03338 or PROKKA_03672 or PROKKA_03728 or PROKKA_03089 or PROKKA_01638 or PROKKA_02023 or PROKKA_03742 or PROKKA_03721 or PROKKA_03671 or PROKKA_00204 or PROKKA_00821 or PROKKA_00997) and PROKKA_00822